hypocrellin A biosynthetic gene cluster (FunBGCs FBGC00226)

Organism: Shiraia sp. slf14
Core enzymes: NR-PKS

Genes, in cluster order
- ORF2 (AIW00656.1): laccase ORF2
- ORF1 (AIW00657.1): fasciclin-like protein ORF1
- HYP1 (AIW00658.1): polyketide synthase HYP1
- HYP2 (AIW00659.1): dual O-methyltransferase/FAD-dependent monooxygenase HYP2
- HYP3 (AIW00660.1): major facilitator superfamily transporter HYP3
- HYP4 (AIW00661.1): methyltransferase HYP4
- HYP5 (AIW00662.1): hypothetical protein HYP5
- HYP6 (AIW00663.1): transcription factor HYP6
- HYP7 (AIW00664.1): FAD-dependent monooxygenase HYP7
- HYP8 (AIW00665.1): FAD-linked oxidoreductase HYP8
- HYP9 (AIW00666.1): hypothetical protein HYP9
- HYP10 (AIW00667.1): hypothetical protein HYP10
- HYP11 (AIW00668.1): major facilitator superfamily transporter HYP11
- HYP12 (AIW00669.1): short-chain dehydrogenase/reductase HYP12

References: PMID 24503982, doi:10.1128/genomeA.00011-14